# stewartan biosynthesis galactosyltransferase CpsF
KEGG ortholog K25958
Symbol: cpsF

## Pathways
* Exopolysaccharide biosynthesis (map00543)

## Cross-references
* COG: COG0463
* CAZy: GT2

## References
* Langlotz C et al. Biosynthesis of the repeating units of the exopolysaccharides amylovoran from Erwinia amylovora and stewartan from Pantoea stewartii. Physiol Mol Plant Pathol 75:163-169 (2011) doi:doi.org/10.1016/j.pmpp.2011.04.001
